TAB Complex

Organism: Homo sapiens

Regulation
TNF receptor-associated factor 6 activates (+) [Mitogen-activated protein kinase kinase kinase 7:TAB Complex]
[Mitogen-activated protein kinase kinase kinase 7:TAB Complex] activates (+) Mitogen-activated protein kinase kinase kinase 14
[Mitogen-activated protein kinase kinase kinase 7:TAB Complex] activates (+) Dual specificity mitogen-activated protein kinase kinase 4 and Phosphate

Subunits
TGF-beta-activated kinase 1 and MAP3K7-binding protein 2 (TAB2, UniProt Q9NYJ8). Adapter linking MAP3K7/TAK1 and TRAF6. Promotes MAP3K7 activation in the IL1 signaling pathway. The binding of 'Lys-63'-linked polyubiquitin chains to TAB2 promotes autophosphorylation of MAP3K7 at 'Thr-187'. Involved in heart development.
TGF-beta-activated kinase 1 and MAP3K7-binding protein 1 (TAB1, UniProt Q15750). May be an important signaling intermediate between TGFB receptors and MAP3K7/TAK1. May play an important role in mammalian embryogenesis.
TGF-beta-activated kinase 1 and MAP3K7-binding protein 3 (TAB3, UniProt Q8N5C8). Adapter linking MAP3K7/TAK1 and TRAF6 or TRAF2. Mediator of MAP3K7 activation, respectively in the IL1 and TNF signaling pathways. Plays a role in activation of NF-kappa-B and AP1 transcription factor. Isoform 2 may be an oncogenic factor.